Pathway figure: Construction of the FB-iPSC-CM regulatory circuit
Paper: Epigenetic state network approach for describing cell phenotypic transitions. Ping Wang, et al. Interface Focus. 2014 Jun 6;4(3):20130068. PMC3996583, Figure 2
Possible Homo sapiens genes, matched automatically to the figure's text: PSC, NANOG, LIF, SOX2, CP, ISL1, RIPPLY2, KLF4, FBRS, GATA4, TBX5, MEF2C

Caption: Construction of the FB-iPSC-CM regulatory circuit. (a) Schematic of pluripotent reprogramming and TD for FB-iPSC-CM system, showing that FBs can be induced either to reprogram into pluripotent stem cells (PSCs) and later differentiate into CMs, or to transdifferentiate into CMs through a direct or indirect pathway. (b) The gene regulatory model circuit in this work, constructed based on the IPA (@Ingenuity) database. (Online version in colour.)
